MNXR201872: reaction in the MetaNetX namespace

Reaction: S-adenosyl-L-homocysteine + (2S)-naringenin 4',7-dimethyl ether + H(+) = S-adenosyl-L-methionine + (2S)-sakuranetin
Mass and charge balanced.
Compounds:
- S-adenosyl-L-homocysteine (MNXM1102167; chebi:57856), C14H20N6O5S, charge 0, SMILES NC1=NC=NC2=C1N=CN2[C@@H]1O[C@H](CSCC[C@H]([NH3+])C(=O)[O-])[C@@H](O)[C@H]1O
- (2S)-naringenin 4',7-dimethyl ether (MNXM1377973; chebi:192816), C17H16O5, charge 0, SMILES COC1=CC=C([C@@H]2CC(=O)C3=C(C=C(OC)C=C3O)O2)C=C1
- H(+) (MNXM1; mnx:PROTON), H, charge 1, SMILES [H+]
- S-adenosyl-L-methionine (MNXM1363767; chebi:59789), C15H23N6O5S, charge 1, SMILES C[S+](CC[C@H]([NH3+])C(=O)[O-])C[C@H]1O[C@@H](N2C=NC3=C2N=CN=C3N)[C@H](O)[C@@H]1O
- (2S)-sakuranetin (MNXM4915; chebi:28927), C16H14O5, charge 0, SMILES COC1=CC(O)=C2C(=O)C[C@@H](C3=CC=C(O)C=C3)OC2=C1

The same reaction in each source database:
- Rhea 73255: (2S)-sakuranetin + S-adenosyl-L-methionine = (2S)-naringenin 4',7-dimethyl ether + S-adenosyl-L-homocysteine + H(+)
